solute carrier family 5 (sodium-dependent multivitamin transporter), member 6
KEGG ortholog K14386
Symbol: SLC5A6, SMVT

[Pathways]
  Vitamin digestion and absorption (map04977)

[Diseases]
  Sodium-dependent multivitamin transporter deficiency (H02671)

[Functional classification]
  KEGG Orthology (KO) > Brite Hierarchies > Protein families: signaling and cellular processes > Transporters
  Transporters > Solute carrier family (SLC) > SLC5: Sodium glucose cotransporter

[Genes in model organisms]
  Homo sapiens (human): SLC5A6
  Mus musculus (house mouse): Slc5a6
  Rattus norvegicus (rat): Slc5a6
  Danio rerio (zebrafish): slc5a6a, slc5a6b

[Cross-references]
  GO: 0008523
  TC: 2.A.21.5.2

[References]
  Said HM. Cell and molecular aspects of human intestinal biotin absorption. J Nutr 139:158-62 (2009) doi:10.3945/jn.108.092023
  Wright EM. Glucose transport families SLC5 and SLC50. Mol Aspects Med 34:183-96 (2013) doi:10.1016/j.mam.2012.11.002
